SynGO synapse annotation of Calm3
GO-CAM causal activity model. Organism: Mus musculus.
Rationale: Experiments use bioassays of endocytosis following stimulated exocytosis in calyx of held and hippocampal synapses in face of a Calmodulin 2 selective knockdown. The summed data supports a role for CaM2 in the efficient recycling of synaptic vesicles and in promoting access to the readily releasable pool. There are clear effects in face of Calmodulin 2 knockout despite evidencing residual levels of calmodulin accounted for by Calmodulin 1 and 3 expression (See Figure 6B and 7A and 7B). Based on the presynaptic expression of calmodulins from the Calm3 gene and the identical protein sequences generated from Calm1-3, this annotation infers that Calm3 has a similar presynaptic function as Calm2.. Experimental description: CaM2-/- mice were generated by us, as described in detail in the legends to Figures 1A and 6A. Knock-out mice of either sex were obtained by heterozygous and homozygous breeding using standard mouse husbandry procedures.

Annotated activities:
1. activity of Calm3 [PMID 31628181]
   part of: presynaptic endocytosis (occurs in calyx of Held) [PMID 31628181]

Gene products: Calm3